RNF8 and RNF168 promote the accumulation of 53BP1 and RAP80 at DSB sites
Opposing roles of RNF8/RNF168 and deubiquitinating enzymes in ubiquitination-dependent DNA double-strand break response signaling and DNA-repair pathway choice. Shinichiro Nakada. J Radiat Res. 2016 Aug;57(Suppl 1):i33-i40. PMC4990112, F3

RNF8 and RNF168 promote the accumulation of 53BP1 and RAP80 at DSB sites. (A) RNF8 conjugates the K63-linked ubiquitin chain on histone H1 with UBC13. RNF168 accumulates at DSB sites by binding to K63-ubiquitinated histone H1 and then ubiquitinates histone H2A on K15 (H2AK15Ub). (B) 53BP1 interacts with H2AK15Ub and K20-dimethylated histone H4 (H4K20diMe). L3MBTL1, JMJD2A and JMJD2B are ubiquitinated and removed from DSB sites before 53BP1 accumulation. (C) RAP80, a component of the BRCA1-A complex, interacts with the K63-linked ubiquitin chain at DSB sites. Ub: ubiquitin, P: phosphate, Me: methyl.

Automatic matches of the figure's words to Homo sapiens gene names (unchecked): UBC, RNF8, H2AX, RNF168, L3MBTL1, BRCA1, ABRA
Automatic matches of the figure's words to Mus musculus gene names (unchecked): Ubc, Rnf8, H1, H2ax, Rnf168, L3mbtl1, Brca1, Abra
